# Gibberellin A6
KEGG compound C11856

## Properties
* Formula: C19H22O6
* Exact mass: 346.1416
* Mol weight: 346.37

## Reactions
* Gibberellin A5 <=> Gibberellin A6 (R06348)

## Classification
* Lipids > PR  Prenol lipids > PR01 Isoprenoids > PR0104 C20 isoprenoids (diterpenes) > PR010417 Gibberellins
* Phytochemical compounds > Terpenoids > Diterpenoids (C20) > Gibberellins

## Cross-references
* CAS: 19147-78-5
* PubChem: 14018
* LIPIDMAPS: LMPR0104170013
* KNApSAcK: C00000006
* NIKKAJI: J4.751A
